MTC7 (SGD:S000000759)
GO-CAM causal activity model. Organism: Saccharomyces cerevisiae S288C.

Annotated activities:
- MTC7 has no recorded molecular function [GO_REF:0000015]
- MTC7 has no recorded biological process [GO_REF:0000015]
Other statements:
- MTC7 (active in cytosol) [PMID 40704575]